Pathway figure: Transcending the JA-mediated GDT by expanding photosynthetic capacity and genetic signal rewiring
Paper: Transcending the jasmonate-mediated growth–defense trade-off: Pathways to unlocking plant potential. Jinheng Zhu, et al. Plant Commun. 2026 Jun 08;7(6). PMC13261676, F1
Text mining of the figure suggests these Homo sapiens genes: AOC1

Caption: Transcending the JA-mediated GDT by expanding photosynthetic capacity and genetic signal rewiring.(A) Schematic for activation of JA signaling and associated growth inhibition. Under low-JA conditions, accumulated JAZ repressors interact with TPL–NINJA corepressors to suppress the transcriptional function of MYC TFs. Stress-induced JA-Ile facilitates the binding of JAZs to the SCFCOI1 complex, leading to their ubiquitination and proteasomal degradation. Liberated MYCs activate defense processes, including biosynthesis of defense compounds/proteins, repression of RCA, and induction of leaf senescence by upregulating chlorophyll catabolism genes (PAO, NYE1, and NYC1) and SAG expression. In addition, JA signaling interferes with growth-related auxin, BR, and GA pathways to inhibit root and rosette growth by suppressing PLT1/2, DWF4, and PIFs, respectively.(B) Transcending the JA-mediated GDT by increasing photosynthetic capacity. In the jazQ mutant, constitutive activation of JA signaling increases herbivore resistance and suppresses growth despite not altering photosynthetic capacity per unit leaf area. Introduction of a phyB mutation reshapes leaf architecture, enhancing overall canopy light capture and maintaining total photosynthetic output. Thus, the combination of jazQ and phyB promotes both robust growth and herbivore resistance.(C) Transcending the JA-mediated GDT by genetic rewiring of signaling. The hb34 mutation constitutively activates JA defense signaling by upregulating JA biosynthesis genes (AOC1, LOX2, and OPR3) and simultaneously repressing auxin-responsive genes (YUC8), resulting in JA-mediated growth suppression. Transgenic expression of YUC8 in the hb34-1 mutant fully rescues growth inhibition without compromising JA-dependent resistance.GDT, growth–defense trade-off; JA-Ile, jasmonoyl-isoleucine; COI1, CORONATINE INSENSITIVE 1; SCF, SKP1–CUL1–F-BOX; JAZs, JASMONATE ZIM DOMAIN PROTEINS; Ub, ubiquitination; NINJA, NOVEL INTERACTOR OF JAZ; TPL, TOPLESS SCAFFOLDING PROTEIN; MYCs, MYC TRANSCRIPTION FACTORS; RCA, RUBISCO ACTIVASE; ROS, reactive oxygen species; PAO, PHEOPHORBIDE A OXYGENASE; NYC1, NON-YELLOW COLORING 1; NYE1, NON-YELLOWING 1; SAGs, SENESCENCE-ASSOCIATED GENES; PLT, PLETHORA; DWF4, DWARF4; JAZQ, JAZ1/3/4/9/10; DELLAs, DELLA PROTEINS; PHYB, PHYTOCHROME B; PIFs, PHYTOCHROME INTERACTING FACTORS; HB34, HOMEOBOX PROTEIN 34; AOC1, ALLENE OXIDE SYNTHASE; LOX2, LIPOXYGENASE 2; OPR3, OPDA REDUCTASE 3; YUC8, YUCCA8. Solid lines indicate direct relationships; dashed lines indicate indirect relationships; blunt-ended arrows indicate inhibition
